OptFlux repository model iCAC490: genome-scale metabolic model of Clostridium acetobutylicum ATCC 824

The model has 794 reactions, 707 metabolites and 350 genes. Metabolites by compartment: cytoplasm 652, extracellular 55.

Subsystems (reactions, genes):
- Transport reactions: 66, 37
- Exchange reactions: 54, 1
- Pyrimidine metabolism: 45, 16
- Purine metabolism: 37, 21
- Glycolysis/Gluconeogenesis: 20, 16
- Phenylalanine and tyrosine and tryptophan biosynthesis: 19, 16
- Valine and leucine and isoleucine biosynthesis: 15, 7
- Biomass synthesis and maintenance: 15, 1
- Alanine and aspartate metabolism: 14, 14
- Histidine metabolism: 14, 9
- Biosynthesis of steroids: 14, 7
- Folate biosynthesis: 14, 6
- cysteine and methionine metabolism: 13, 1
- Galactose metabolism: 13, 11
- purine metabolism: 13, 4
- Pantothenate and CoA biosynthesis: 13, 12
- selenoamino acid metabolism: 12, 5
- Glycine and serine and threonine metabolism: 11, 11
- Pentose phosphate pathway: 11, 7
- Starch and sucrose metabolism: 11, 6
- Methionine metabolism: 10, 9
- Fructose and mannose metabolism: 10, 10
- Pentose and glucuronate interconversions: 10, 7
- glycerophospholipid metabolism: 10, 2
- thiamine metabolism: 9, 3
- Butanoate metabolism: 9, 8
- Glycoxylate and dicarboxylate metabolism: 9, 5
- starch and sucrose metabolism: 9, 3
- Glycerolipid metabolism: 9, 6
- Glycerophospholipid metabolism: 9, 6
- Nicotinate and nicotinamide metabolism: 9, 5
- One carbon pool by folate: 9, 6
- Aminosugars metabolism: 8, 7
- Citrate Cycle (TCA Cycle): 8, 6
- Pyruvate metabolism: 8, 8
- Urea cycle and metabolism of amino groups: 8, 7
- Riboflavin metabolism: 8, 5
- Thiamine metabolism: 8, 3
- Glutamate metabolism: 7, 7
- Lysine biosynthesis: 7, 7
- Galactose metabolism|galactose metabolism: 7, 5
- Ubiquinone biosynthesis: 7, 3
- Pentose and glucuronate interconversions|pentose and glucuronate interconversions: 6, 5
- amino sugar and nucleotide sugar metabolism: 6, 3
- peptidoglycan biosynthesis: 6, 4
- Fatty acid biosynthesis: 6, 5
- terpenoid backbone biosynthesis: 6, 3
- Arginine and proline metabolism: 5, 4
- arginine and proline metabolism: 5, 3
- Fructose and mannose metabolism|fructose and mannose metabolism: 5, 5
- H2 synthesis: 5, 1
- pyrimidine metabolism: 5, 2
- vitamin B6 metabolism: 5, 2
- Ascorbate and aldarate metabolism: 4, 1
- propanoate metabolism: 4, 2
- Nitrogen reduction and fixation: 4, 3
- Sulfur reduction and fixation: 4, 3
- polyketide sugar unit biosynthesis|streptomycin biosynthesis: 4, 4
- pantothenate and CoA biosynthesis: 4, 3
- Cysteine metabolism: 3, 3
- D-glutamine and D-glutamate metabolism: 3, 3
- glutathione metabolism: 3, 3
- tyrosine metabolism: 3, 2
- valine, leucine and isoleucine biosynthesis: 3, 3
- C5-branched dibasic acid metabolism: 3, 1
- Fatty acid metabolism: 3, 1
- limonene and pinene degradation: 3, 1
- biotin metabolism: 3, 3
- folate biosynthesis: 3, 3
- Cyanoamino acid metabolism: 2, 2
- D-alanine metabolism: 2, 2
- D-arginine and D-ornithine metabolism: 2, 1
- glycine, serine and threonine metabolism: 2, 2
- lysine biosynthesis|peptidoglycan biosynthesis: 2, 2
- phenylanine metabolism: 2, 2
- Citrate cycle (TCA cycle): 2, 1
- Fructose and mannose metabolism|amino sugar and nucleotide sugar metabolism|fructose and mannose metabolism: 2, 2
- Pentose and glucuronate interconversions|methane metabolism|pentose and glucuronate interconversions: 2, 2
- Propanoate metabolism: 2, 2
- butanoate metabolism: 2, 2
- glyoxylate and dicarboxylate metabolism: 2, 2
- methane metabolism: 2, 2
- arachidonic acid metabolism: 2, 1
- ether lipid metabolism: 2, 1
- lipopolysaccharide biosynthesis: 2, 2
- Biotin metabolism: 2, 1
- nicotinate and nicotinamide metabolism: 2, 1
- riboflavin metabolism: 2, 2
- ubiquinone synthesis: 2, 2
- B-alanine metabolism: 1, 1
- Beta-alanine metabolism: 1, 1
- alanine, aspartate and glutamate metabolism|butanoate metabolism: 1, 1
- alanine, aspartate and glutamate metabolism|nitrogen metabolism: 1, 1
- arginine and proline metabolism|cysteine and methionine metabolism: 1, 1
- arginine and proline metabolism|cysteine and methionine metabolism|glutathione metabolism: 1, 1
- cyanoamino acid metabolism: 1, 1
- glycine, serine and threonine metabolism|phenylalanine, tyrosine and tryptophan biosynthesis: 1, 1
- histidine metabolism: 1, 1
- lysine biosynthesis: 1, 1
- lysine biosynthesis|pyruvate metabolism: 1, 1
- phenylalanine, tyrosine and tryptophan biosynthesis: 1, 1
- trypthophan metabolism: 1, 1
- Citrate Cycle (TCA Cycle)|Citrate cycle (TCA cycle): 1, 1
- Galactose metabolism|amino sugar and nucleotide sugar metabolism|galactose metabolism: 1, 1
- Glycolysis/Gluconeogenesis|amino sugar and nucleotide sugar metabolism|glycolysis: 1, 1
- Glycolysis/Gluconeogenesis|glycolysis: 1, 1
- Pentose phosphate pathway|pentose phosphate pathway|purine metabolism: 1, 1
- amino sugar and nucleotide sugar metabolism|starch and sucrose metabolism: 1, 1
- butanoate metabolism|pyruvate metabolism: 1, 1
- galactose metabolism: 1, 1
- inositol phosphate metabolism: 1, 1
- nitrogen metabolism: 1, 1
- sulfur metabolism: 1, 1
- Peptidoglycan biosynthesis: 1, 1
- Glycerolipid metabolism|glycerophospholipid metabolism: 1, 1
- glycerophospholipid metabolism|glycine, serine and threonine metabolism: 1, 1
- porphyrin and chlorophyll metabolism: 1, 1